Propranolol
Oncorhynchus mykiss, Comparative Toxicogenomics Database, MeSH D011433

Propranolol results in increased expression of protein:
- CYP1A (PMID 21384489)

Effects on cell and tissue processes:
- Propranolol results in increased cell death, in Gonads, Cell Line (PMID 22718253)
- Propranolol results in decreased cell growth, in Gonads, Cell Line (PMID 22718253)
